NGF-stimulated transcription

Organism: Homo sapiens
Source: Reactome R-HSA-9031628

NGF stimulation induces expression of a wide array of transcriptional targets. In rat PC12 cells, a common model for NGF signaling, stimulation with NGF causes cells to exit the cell cycle and undergo a differentiation program leading to neurite outgrowth. This program is driven by the expression of immediate early genes (IEGs), which frequently encode transcription factors regulating the activity of NGF-specific delayed response genes (reviewed in Sheng and Greenberg, 1990; Flavell and Grennberg, 2008; Santiago and Bashaw, 2014).
PMID: 18558867, 2181374, 25468936

Part of: Nuclear Events (kinase and transcription factor activation)

Steps, following the curated links (steps without a link are placed after those that make their inputs):

(1) SGK phosphorylates SRF
Inputs: ATP + SRF
Outputs: ADP + p-S103 SRF
Takes place in: nucleoplasm
Catalyst: p-T256,S422-SGK1, protein serine/threonine kinase activity (EC 2.7.11.-)
Serum/glucticocorticoid kinase (SGK) phosphorylates SRF at serine residue 103 in response to multiple upstream stimuli (Tyan et al, 2008). Phosphorylation of SRF and CREB1 by SGK contributes to the SGK-dependent expression of EGR1, an immediate early gene with roles in neuronal development, (David et al, 2005; Tyan et al, 2008; reviewed in Pagel and Deindl, 2011).
Where:
  p-S103 SRF: with O-phospho-L-serine at 103
  p-T256,S422-SGK1: with O-phospho-L-serine at 422, O-phospho-L-threonine at 256
PMID: 15733869, 18088355, 22053691
Next: step 3

(2) SGK phosphorylates CREB1
Inputs: ATP + CREB1
Outputs: ADP + p-S133-CREB1
Takes place in: nucleoplasm
Catalyst: p-T256,S422-SGK1, protein serine/threonine kinase activity (EC 2.7.11.-)
Serum/glucocorticoid-induced kinase (SGK) phosphorylates CREB1 at S133 downstream of mutiple cellular stimuli (Lee et al, 1995; David et al, 2005). SGK activity contributes to EGR1 gene expression by promoting the phosphorylation of CREB1 and SRF transcription factor, both of which have binding sites in the EGR1 promoter (Tyan et al, 2008; Sakomoto et al, 1991; Schwachtgen et al, 2000).
Where:
  p-S133-CREB1: with O-phospho-L-serine at 133
PMID: 2052361, 15733869, 18088355, 7608156, 10826704
Next: step 3, step 21

(3) p-S133 CREB and p-S103 SRF bind the EGR1 promoter
Inputs: p-S103 SRF + EGR1 gene + phospho-CREB dimer
Outputs: EGR1 gene:p-S133 CREB:p-S103 SRF
Takes place in: nucleoplasm
Expression of EGR1 depends in part on the binding of phosphorylated CREB and SRF factors to their cognate sites in the promoter (Quereshi et al, 1991; Alexandre et al, 1991; McMahon et al, 1995; Chen et al, 2004; Vickers et al, 2004; Tyan et al, 2008; David et al, 2005; Esnault et al, 2017). Phosphorylation of CREB can be mediated by RSK proteins, MAPKAPK2 or by SGK (de Cesare et al, 1998; Bonni et al, 1995; David et al, 2005; Tyan et al, 2008). SGK-mediated phosphorylation of SRF has also been implicated in the activation of EGR1 gene expression (Tyan et al, 2008).
Where:
  phospho-CREB dimer = complex of 2 p-S133-CREB1
  EGR1 gene:p-S133 CREB:p-S103 SRF = complex of p-S103 SRF, EGR1 gene, phospho-CREB dimer
PMID: 15733869, 7823924, 18088355, 2040600, 15542842, 7551568, 9770464, 28286024, 1833716, 15449318
Follows, from another pathway: RSK1/2/3 phosphorylates CREB at Serine 119 (in CREB phosphorylation); MAPKAPK2 phosphorylates CREB at Serine 133 (in CREB phosphorylation)
Next: step 4

(4) EGR1 gene expression
Inputs: EGR1 gene
Outputs: EGR1
Takes place in: nucleoplasm
Activated by: EGR1 gene:p-S133 CREB:p-S103 SRF (active unit: p-S103 SRF, phospho-CREB dimer) | EGR1 gene:EGR1 (active unit: EGR1 gene)
Inhibited by: EGR1 gene:EGR1:NAB1,NAB2 (active unit: NAB1, NAB2)
Early Growth Response 1 (EGR) is an immediate early gene that is rapidly expressed downstream of a number of stimuli. It encodes a Cys2-His2 zinc finger transcription factor that regulates expression of genes involved in stress response, differentiation and neuronal development (reviewed in Pagel and Deindl, 2001; Bahrami and Drabløs, 2016; Perez-Cadahia et al, 2011; Herdegen and Leah, 1998; O'Donovan et al, 1999).
Expression of EGR1 depends on binding of phosphorylated TCF protein ELK1 and its transcriptional coactivator SRF (serum response factor) to their cognate DNA binding sequences in the promoters (Hooker et al, 2017; De Franco et al, 1993; Harada et al, 2001; reviewed in Herdegen and Leah, 1998). In addition to SRF and TCF binding sites, the EGR1 promoter also contain consensus binding sequences for AP-1 and CREB, as well as binding sites for EGR1 protein itself (Schwachtgen et al, 2000; Thiel et al, 2000; Svaren et al, 1996; David et al, 2005; Tyan et al, 2008; reviewed in Page; and Deindl, 2001). Expression of EGR1 is limited by a negative feedback loop mediated by the binding of a complex of EGR1 protein with a repressor protein of the NAB family (NGF1A binding protein) to the EGR1 binding site (Cao et al, 1990; Thiel et al, 2000; Svaren et al, 1996).
Where:
  EGR1 gene:EGR1:NAB1,NAB2 = complex of EGR1, EGR1 gene, 2 NAB1,2
  NAB1,2 = any of NAB1, NAB2
  EGR1 gene:EGR1 = complex of EGR1, EGR1 gene
PMID: 11331872, 15733869, 9858769, 28275114, 8483478, 10203854, 22053691, 11018254, 21326363, 18088355, 10826704, 27220739, 8668170
Next: step 9

(5) EGR1 binds CDK5R1 gene
Inputs: EGR1 + CDK5R1 gene
Outputs: CDK5R1 gene:EGR1
Takes place in: nucleoplasm
EGR1 binds to its cognate site in the promoter element of the CDK5R1 gene in response to sustained stimulation with NGF. Expression of CDK5R1 (also known as p35) depends on activation of the ERK signaling pathway downstream of NGF stimulation, and is required to promote neurite outgrowth (Harada et al, 2001). CDK5R1 is a neuron-specific activator of CDK5, and the CDK5:CDK5R1 complex is required for neuronal differentiation (Tsai et al, 1994; Lew et al, 1994; Nikolic et al, 1996; Xiong et al, 1997; Paglini et al, 1998).
Where:
  CDK5R1 gene:EGR1 = complex of EGR1, CDK5R1 gene
PMID: 11331872, 8090222, 8090221, 9343422, 9822744, 8846918
Next: step 8, step 6

(6) EGR1-dependent CDK5R1 gene expression
Inputs: CDK5R1 gene [nucleoplasm]
Outputs: MyrG-CDK5R1(2-307) [plasma membrane]
Activated by: CDK5R1 gene:EGR1 [nucleoplasm] (active unit: EGR1)
Inhibited by: CDK5R1 gene:EGR1:NAB2 [nucleoplasm] (active unit: EGR1, NAB2)
CDK5R1 (also known as p35) is a neuron-specific regulator of CDK5 that activates CDK5 kinase. The complex of CDK5:CDK5R1 is required for neurite outgrowth (Tsai et al, 1994; Lew et al, 1994; Nikolic et al, 1996; Xiong et al, 1997; Paglini et al, 1998). CDK5R1 expression is regulated in part by the binding of EGR1 to its cognate binding sites in the CDK5R1 promoter. EGR1 binding is stimulated by sustained NGF signaling and depends on activation of the ERK signaling pathway (Harada et al, 2001).
Where:
  MyrG-CDK5R1(2-307): with N-myristoylglycine at 2
  CDK5R1 gene:EGR1:NAB2 = complex of CDK5R1 gene:EGR1, NAB2
PMID: 8090222, 8090221, 9343422, 9822744, 8846918
Next: step 7

(7) MyrG-CDK5R1,2 bind CDK5
Inputs: CDK5 [cytosol] + MyrG-CDK5R1,2 [plasma membrane]
Outputs: CDK5:MyrG-CDK5R1,2 [plasma membrane]
CDK5R1 is a neuron-specific regulatory subunit of CDK5 that activates CDK5 kinase activity in a cyclin-type manner and CDK5R1 and CDK5 co-precipitate from rat PC12 cells and from bovine brain (Tsai et al, 1994; Lew et al, 1994; Harada et al, 2001). CDK5 activity is required for neurite outgrowth and disruption of CDK5 or CDK5R1 leads to defects in neuronal migration in mice (Nikolic et al, 1996; Xiong et al, 1997; Paglini et al, 1998). A second CDK5 regulatory protein, CDK5R2 (also known as p39) is required for CDK5-dependent neurite outgrowth in response to bFGF (Tang et al, 1995; Xiong et al, 1997).
Where:
  MyrG-CDK5R1,2 = any of MyrG-CDK5R1(2-307), MyrG-CDK5R2
  MyrG-CDK5R2: with N-myristoylglycine at 2
  CDK5:MyrG-CDK5R1,2 = complex of CDK5, MyrG-CDK5R1,2
PMID: 11331872, 8090222, 8090221, 9343422, 9822744, 7592934, 8846918

(8) NAB2 binds EGR1 to repress CDK5R1 gene expression
Inputs: CDK5R1 gene:EGR1 + NAB2
Outputs: CDK5R1 gene:EGR1:NAB2
Takes place in: nucleoplasm
ERK- and EGR1-dependent expression of CDK5R1 is inhibited by the EGR1-interacting protein NAB2 (Harada et al, 2001).
PMID: 11331872

(9) EGR1, EGR2 bind the RRAD promoter
Inputs: RRAD gene + EGR1,EGR2
Outputs: RRAD gene:EGR1,EGR2
Takes place in: nucleoplasm
EGR1 and EGR2 are required for the activation of RRAD gene expression (Mager et al, 2008; Svaren et al, 2000). RRAD protein plays a role in serum-stimulated DNA synthesis in melanoma cells and contributes to electrical conductance in the heart (Zhu et al, 1999; Wang et al, 2010; Chang et al, 2007).
Where:
  EGR1,EGR2 = any of EGR1, EGR2
  RRAD gene:EGR1,EGR2 = any of RRAD gene:EGR2, RRAD gene:EGR1
  RRAD gene:EGR2 = complex of RRAD gene, EGR2
  RRAD gene:EGR1 = complex of RRAD gene, EGR1
PMID: 18456662, 10611312, 18056528, 19926875, 10984481
Next: step 10

(10) NAB2 and CHD4 bind and repress EGR-mediated RRAD gene expression
Inputs: CHD4 + RRAD gene:EGR2 + NAB2
Outputs: RRAD gene:EGR2:NAB2:CHD4
Takes place in: nucleoplasm
NAB2 is recruited to EGR2 to the RRAD promoter through interaction with the NCD1 (NAB conserved domain 1) (Svaren et al, 1996; Svaren et al, 1998). NAB2 in turn recruits the CHD4 subunit of the NURD chromatin remodelling complex through its CID (CHD4-interacting domain) and in this manner, represses transcription from the RRAD promoter (Srinivasan et al, 2006; Mager et al, 2008). In addition to roles in cellular proliferation and cardiac function, RRAD protein is known to contribute to RHO signaling, which promotes Schwann cell migration and myelination (Zhu et al, 1999; Wang et al, 2010; Chang et al, 2007, Ward et al, 2002; Yamauchi et al, 2004; Melendez-Vasquez et al, 2004).
Where:
  RRAD gene:EGR2:NAB2:CHD4 = complex of RRAD gene, EGR2, CHD4, NAB2
PMID: 18456662, 15102911, 10611312, 16574654, 19926875, 18056528, 15161978, 9418898, 11956230, 8668170

(11) RRAD gene expression
Inputs: RRAD gene [nucleoplasm]
Outputs: RRAD [cytosol]
Activated by: RRAD gene:EGR1,EGR2 [nucleoplasm] (active unit: EGR1,EGR2)
Inhibited by: RRAD gene:EGR2:NAB2:CHD4 [nucleoplasm] (active unit: CHD4, NAB2)
RRAD (Ras associated with diabetes) is a small GTP-binding member of the RAS superfaily that was originally as being overexpressed in skeletal muscle of people with type II diabetes (Reynet and Kahn, 1993; Zhu et al, 1995). RRAD has roles in cardiac regulation, and contributes to glucose metabolism and tumor metastasis through interaction with NME1 (nucleoside diphosphate kinase A) (Chang et al, 2007; Wang et al, 2010; Zhu et al, 1999; Tseng et al, 2001). In addition, RRAD contributes to Schwann cell development and myelination by modulating the RHO ROCK pathway (Ward et al, 2002; Yamauchi et al, 2004; Melendez-Vasquez et al, 2004). RRAD gene expression is positively regulated upon binding of EGR1 or EGR2 to their cognate sites in the promoter, while EGR-dependent recruitment of NAB proteins leads to EGR-mediated repression through the recruitment of chromatin remodellers and histone deacetylase complexes (Svaren et al, 2000; Mager et al, 2008). RRAD expression is repressed in Schwann cells during myelination and is upregulated in NAB knockout mice, implicating NAB proteins as negative regulators of RRAD expression (Verheijen et al, 2003; Mager et al, 2008; Desmazières et al, 2008). It is worth noting, however, that a number of genes required for Schwann cell differentiation and myelination are activated by EGR:NAB complexes at their promoters (Le et al, 2005).
PMID: 8248782, 18524893, 15102911, 14522948, 10611312, 7876254, 18056528, 10984481, 18456662, 19926875, 15161978, 11956230, 11280768, 16136673

(12) EGR1 binds the VGF gene
Inputs: EGR1 + VGF gene
Outputs: VGF gene:EGR1
Takes place in: nucleoplasm
In neuronal cells, the VGF gene is induced by sustained NGF signaling, as well as by cyclic AMP and other agents, although to a lower degree (Salton et al, 1991a; Salton et al, 1991b; Mullenbrock et al, 2011). Promoter analysis of the VGF gene identified a proximal promoter element spanning nucleotides -180 to -70 with a number of consensus binding sequences for transcriptional regulators (Canu et al, 1997; Possenti et al, 1992; Di Rocco et al, 1997; D'Arcangelo et al, 1996). This promoter is under negative regulation in non-neuronal cells. Among the promoter elements identified is a G(S)G motif between the TATA box and the transcriptional start site that is bound by EGR1 in an NGF-inducible mannner (D'Arcangelo et al, 1996; Mullenbrock et al, 2011; Adams et al, 2017).
Where:
  VGF gene:EGR1 = complex of EGR1, VGF gene
PMID: 28076410, 9084409, 8756618, 22065583, 2017159, 9032251, 1861162, 1570299
Next: step 26

(13) EGR1 binds the TF gene
Inputs: EGR1 + TF gene (F3)
Outputs: TF gene:EGR1
Takes place in: nucleoplasm
EGR1 binds to the promoter of the TF gene to induce transcription downstream of NGF, serum and PMA (Cui et al, 1996; Mullenbrock et al, 2011; Adams et al, 2017). TF encodes Tissue Factor F3, a key initiator of blood clotting (reviewed in Smith et al, 2015).
Where:
  TF gene:EGR1 = complex of EGR1, TF gene (F3)
PMID: 28076410, 22065583, 26018600, 8576248
Next: step 14

(14) TF gene expression
Inputs: TF gene (F3) [nucleoplasm]
Outputs: F3 [plasma membrane]
Activated by: TF gene:EGR1 [nucleoplasm] (active unit: EGR1)
Tissue Factor F3 (TF) is an intrinsic plasma membrane protein that initiates blood clotting upon injury to the blood vessel (reviewed in Smith et al, 2015). TF is highly expressed in the brain and other tissues where the consequences of unchecked bleeding are high (Fleck et al, 1990). TF expression is regulated in part by binding of EGR1 to cognate sites in the promoter, and EGR1-dependent transcription has been observed downstream of sustained NGF signaling as well as after treatment wtith phorbol 12-myristate 13-acetate (PMA) or serum (Mullenbrock et al, 2011; Adams et al, 2017; Cui et al, 1996).
PMID: 28076410, 2237820, 22065583, 26018600, 8576248

(15) EGR1 binds TRIB1 gene
Inputs: TRIB1 gene + EGR1
Outputs: TRIB1 gene:EGR1
Takes place in: nucleoplasm
Based on ChIP studies done in rat PC12 cells, EGR1 binds to promoter elements updstream of the TRIB1 gene to regulate NGF-dependent signaling (Mullenbrock et al, 2011; Adams et al, 2017).
Where:
  TRIB1 gene:EGR1 = complex of TRIB1 gene, EGR1
PMID: 28076410, 22065583
Next: step 16

(16) TRIB1 gene expression
Inputs: TRIB1 gene [nucleoplasm]
Outputs: TRIB1 [cytosol]
Activated by: TRIB1 gene:EGR1 [nucleoplasm] (active unit: EGR1)
TRIB1 is an adapter protein that interacts with COP1 ubiquitin ligase to regulate protein degradation (Uljon et al, 2016). Studies in rat PC12 cells identified TRIB1 as a target gene of EGR1 in response to sustained NGF signaling, and EGR1 was shown to bind to cognate sites in the promoter as assessed by ChIP (Mullenbrock et al, 2011; Adams et al, 2017).
PMID: 28076410, 22065583, 27041596

(17) EGR1 binds the TPH1 promoter
Inputs: EGR1 + TPH1 gene
Outputs: TPH1 gene:EGR1
Takes place in: nucleoplasm
EGR1 binds to the TPH1 promoter as assessed by ChIP and electrophoretic mobility shift assay (EMSA) (Adams et al, 2017; Grasberger et al, 2013). EGR1 binding stimulates NGF-dependent signaling (Mullenbrock et al, 2011; Adams et al, 2017).
Where:
  TPH1 gene:EGR1 = complex of EGR1, TPH1 gene
PMID: 28076410, 22065583, 24060757
Next: step 18

(18) TPH1 gene expression
Inputs: TPH1 gene [nucleoplasm]
Outputs: TPH1 [cytosol]
Activated by: TPH1 gene:EGR1 [nucleoplasm] (active unit: EGR1)
TPH1 (Tryptophan hydroxylase 1) is one of two tryptophan hydroxlyase enzymes that catalyze the rate-limiting step in the synthesis of 5-HT (5-hydroxytryptamine or serotonin). TPH1 is expressed in the gut, the periphery and in the pineal gland and additionally has roles during neuronal development. In contrast, TPH2 is expressed at high levels in the brain and the gut (Walther et al, 2003; Côté et al, 2003; Nakamura et al, 2006).
TPH1 has been shown to be a transcriptional target of EGR1 and is transcriptionally activated downstream of sustained NGF signaling (Grasberer et al, 2013; Mullenbrock et al, 2011; Adams et al, 2017).
PMID: 28076410, 22065583, 12511643, 16407550, 14597720, 24060757

(19) EGR1 and NAB co-repressors bind EGR1 gene
Inputs: EGR1 + EGR1 gene + 2 NAB1,2
Outputs: EGR1 gene:EGR1:NAB1,NAB2
Takes place in: nucleoplasm
EGR1 expression is repressed by the recruitment of NAB proteins (NGFI-A binding protein) 1 and 2 through an interaction with EGR1 at its cognate promoter site, establishing a negative feedback loop (Russo et al, 1993; Russo et al, 1995; Svaren et al, 1996; Kumbrick et al, 2005; Kumbrick et al, 2010). NAB proteins interact with the EGR R1 domain through a conserved NCD1 domain (NAB conserved domain 1) and this interaction is abrogated by mutation of EGR residue I293 (Svaren et al, 1996; Russo, 1993). NCD1 is also required for multimerization of the NAB proteins (Savern et al, 1996; Svaren et al, 1998). Two other conserved regions of NAB proteins (NCD2 and CID, for CHD4-interacting domain) are required for the repression function of the proteins (Svaren et al, 1996; Srinivasan et al, 2006). In some contexts, NAB proteins have also been shown to activate EGR-mediated transcription, and EGR- and NAB-dependent transcription is required for peripheral nervous system myelination (Sevetson et al, 2000; Le et al, 2005).
PMID: 8413279, 7624335, 10734128, 16260776, 16574654, 20506119, 9774344, 8668170, 16136673

(20) EGR1 binds to the EGR1 promoter
Inputs: EGR1 + EGR1 gene
Outputs: EGR1 gene:EGR1
Takes place in: nucleoplasm
EGR1 protein binds to three sites in its own promoter, upregulating its own expression (Cao et al, 1990)
PMID: 2109185

(21) Dimerization of p-S133-CREB1
Inputs: 2 p-S133-CREB1
Outputs: phospho-CREB dimer
Takes place in: nucleoplasm
Based on studies in rat cells, activation of CREB1 by phosphorylation at serine residue S133 induces formation of CREB1 homodimers which are able to bind DNA (Yamamoto et al. 1988). The DNA binding and dimerization domains reside in the C-terminal region of CREB1 (Yun et al. 1990).
PMID: 2900470, 2146495
Follows, from another pathway: CaMK4 phosphorylates CREB1 (in Transcriptional activation of mitochondrial biogenesis); Phosphorylation of CREB1 by ribosomal protein S6 kinases (RSKs) (in CREB1 phosphorylation through NMDA receptor-mediated activation of RAS signaling); PKA phosphorylates CREB1 (in CREB1 phosphorylation through the activation of Adenylate Cyclase); MSK1 activates CREB (in NCAM signaling for neurite out-growth); AKT phosphorylates CREB1 (in Estrogen-dependent nuclear events downstream of ESR-membrane signaling)
Leads on, in another pathway, to: p-S133-CREB1 binds MIR132 gene promoter (in Regulation of MECP2 expression and activity); p-S133 CREB1 dimer binds the CCND1 promoter (in Estrogen-dependent nuclear events downstream of ESR-membrane signaling); Phospho-CREB1 binds the promoter of the CEBPB gene (in Transcriptional regulation of granulopoiesis)

(22) p-S133 CREB1, MEF2D and SRF bind the ARC gene
Inputs: ARC gene + MEF2D + phospho-CREB dimer + SRF
Outputs: p-S133-CREB1:MEF2D:SRF:ARC gene
Takes place in: nucleoplasm
Activity-responsive transcription of the ARC gene is driven in part by a Synaptic Activity Response Element located ~7kb upstream of the transcription start site. This element is bound by CREB, SRF and MEF2D as assessed by EMSA and ChIP in mouse cells (Kawashima et al, 2009). SARE-driven ARC expression is responsive to stimulation through AMPAR and NMDAR activity, and depends on CaMK and MAPK signaling pathways, consistent with previous studies (Kawashima et al, 2009; Falvell et al, 2006; Ramanan et al, 2005; Bourtchuladze et al, 1994; reviewed in Inoue et al, 2010; Finkbeiner et al, 1997; Epstein and Finkbeiner, 2018). Additional binding sites for SRF, MEF2D and ELK1 were also identified in another study, along with putative binding sites for an as-yet uncharacterized Zeste-like mammalian homologue (Pintchovski et al, 2006).
Where:
  p-S133-CREB1:MEF2D:SRF:ARC gene = complex of ARC gene, MEF2D, phospho-CREB dimer, SRF
PMID: 19116276, 7923378, 15880109, 21057636, 19193899, 9390517, 16484497, 29559111
Follows, from another pathway: Phosphorylation of CREB1 by ribosomal protein S6 kinases (RSKs) (in CREB1 phosphorylation through NMDA receptor-mediated activation of RAS signaling)
Next: step 33

(23) p-S133 CREB1, LYL1 and EP300 bind the ID1 and ID3 genes
Inputs: LYL1 + ID1, ID3 gene + phospho-CREB dimer + EP300
Outputs: ID1,ID3 genes:p-S133-CREB1:LYL1:EP300
Takes place in: nucleoplasm
CREB1, EP300 and LYL1 are required for the activation of the ID1 and ID3 genes, which contribute to cellular proliferation and differentiation (Impey et al, 2004; San Marina et al, 2008; Rivera and Murre, 2001; Hong et al, 2011; Zhao et al, 2016). CREB1 binds to the CRE elements in the ID gene promoters and recruits EP300 in a CREB1 S133 phosphorylation dependent manner. S133 phosphorylation is dispensable for recruitment of LYL1, which instead depends on an interaction between the LYL1 N-terminal domain and the Q2 and KID domains of CREB1 (San Marina et al, 2008).
Where:
  ID1, ID3 gene = any of ID1 Gene, ID3 Gene
  ID1,ID3 genes:p-S133-CREB1:LYL1:EP300 = complex of LYL1, ID1, ID3 gene, phospho-CREB dimer, EP300
PMID: 27128622, 18160048, 21486943, 15620361, 11840323
Next: step 24

(24) ID1 and ID3 gene expression
Inputs: ID1, ID3 gene
Outputs: ID1, ID3
Takes place in: nucleoplasm
Activated by: ID1,ID3 genes:p-S133-CREB1:LYL1:EP300 (active unit: EP300, LYL1, phospho-CREB dimer)
ID1-4 (Inhibitor of DNA-binding) are members of the helix-loop-helix family of proteins that lack the basic amino acids responsible for DNA binding in basic HLH proteins. HLH domain-mediated heterodimerization of an ID protein with a basic HLH protein therefore acts as a natural dominant negative inhibitor of bHLH function by preventing DNA binding (Massari and Murre, 2000). ID proteins primarily interact with members of the E family of proteins, including E12, E47, HEB and E2-2, but also interact with other bHLH proteins. ID proteins promote cell cycle progression and cell migration, and restrict cellular senescence and the differentiation of a number of progenitor cell types, including oligodendrocytes (reviewed in Perk et al, 2005; Ling et al, 2014). ID1 and ID3 proteins also have established roles in hematopoiesis (Nogueira et al, 2000; Rivera and Murre, 2001; Hong et al, 2011; Zhao et al, 2016).
ID1 and ID3 gene expression is activated by the binding of CREB1 to CRE sites in the promoter. CREB recruits transcriptional co-activators p300 and CBP in a CREB S133 phosphorylation-dependent manner (reviewed in Shaywitz and Greenberg, 1999). ID1 and ID3 gene activation also depends on the CREB1-dependent recruitment of LYL1, a basic helix-loop-helix transcription factor with roles in cell proliferation and differentiation. The N-terminal domain of LYL1 interacts with the Q2 and KID domains of CREB1 in a manner that does not require CREB1 S133 phosphorylation (San Marina et al, 2008).
Where:
  ID1, ID3 = any of ID1, ID3
PMID: 10872467, 27128622, 18160048, 21486943, 11027551, 11840323

(25) p-CREB, ASCL1, TCF12, ATFs and p300 bind the VGF promoter
Inputs: TCF12 + p-S63 ATF1,p-T69, T71 ATF2 + VGF gene + p-S133-CREB1 + ASCL1 + EP300
Outputs: VGF gene:p-CREB:p-ATFs:ASCL1:TCF12:EP300
Takes place in: nucleoplasm
Studies of the VGF promoter have identified a number of consensus sites in a minimal 110 bp promoter spanning -180 to -70 upstream of the transcriptional start site (D'Arcangelo et al, 1996; Possenti et al, 1992; Mandolesi et al, 2002). These sites, which include an E-box, a CCAAT site, a CRE element and a G(S)G site, are required for NGF-responsive transcription in neuronal cells (Possenti et al, 1992; D'Arcangelo et al, 1996; Mandolesi et al, 2002). The E box and CCAAT elements are bound by TCF12 (also known as HEB) and ASCL1 (also known as MASH1) to weakly stimulate trancriptional activity (Di Rocco et al, 1997; Mandolesi et al, 2002). The CRE is bound by phosphorylated CREB and by members of the ATF family . CRE binding is facilitated through protein-protein interactions with an unidentified CCAAT-binding factor (Di Rocco et al, 1997; D'Arcangelo et al, 1996; Mandolesi et al, 2002). The CREB:ASCL1 complex also includes the histone acetyltransferase p300 (Mandolesi et al, 2002; Adams et al, 2017).
Where:
  p-S63 ATF1,p-T69, T71 ATF2 = any of p-S63-ATF1, p-T69,T71-ATF2
  p-S63-ATF1: with O-phospho-L-serine at 63
  p-T69,T71-ATF2: with O-phospho-L-threonine at 71, O-phospho-L-threonine at 69
  VGF gene:p-CREB:p-ATFs:ASCL1:TCF12:EP300 = complex of TCF12, p-S63 ATF1,p-T69, T71 ATF2, VGF gene, p-S133-CREB1, ASCL1, EP300
PMID: 11755530, 28076410, 8756618, 9032251, 1570299
Next: step 26

(26) VGF gene expression
Inputs: VGF gene [nucleoplasm]
Outputs: VGF [endoplasmic reticulum lumen]
Activated by: VGF gene:EGR1 [nucleoplasm] (active unit: EGR1) | VGF gene:p-CREB:p-ATFs:ASCL1:TCF12:EP300 [nucleoplasm] (active unit: ASCL1, EP300, TCF12, p-S133-CREB1)
Inhibited by: VGF gene:REST [nucleoplasm] (active unit: REST)
VGF is a neurosecretory protein that is expressed in neuronal cells in response to NGF signaling as well as other stimuli including cAMP (Salton et al, 1991a; Salton et al, 1991b; Hawley et al, 1992; Nagasaki et al, 1999; reviewed in Salton et al, 2000). VGF traffics through the secretory sytem where it is subject to endoproteolytic cleavage, generating small neuroactive peptides that are released upon depolarization (Possenti et al, 1989; Trani et al, 1995; Garcia et al, 2005; reviewed in Toshinai and Nakazato, 2009; Ferri et al, 2011). VGF peptides play roles in energy and water balance, depression, sensory nerves and pain perception, reproduction and neuronal apoptosis, among others (reviwed in Ferri et al, 2011).
NGF-dependent expression of VGF in neuronal cells is controlled by numerous binding sites in the promixal promoter (Canu et al, 1997; Possenti et al, 1992; Di Rocco et al, 1997; D'Arcangelo et al, 1996; Mullenbrock et al, 2011). Identified DNA-binding positive regulators of NGF-dependent VGF expression include EGR1, AP-1, SP-1, CREB family members, ASCL1 and TCF12, among others (Possenti et al, 2002; Di Rocco et al, 1997; D'Arcangelo et al, 1996; Mullenbrock et al, 2011; Adams et al, 2017; Mandolesi et al, 2002).
Where:
  VGF gene:REST = complex of VGF gene, REST
PMID: 7595538, 11755530, 2676516, 22065583, 2017159, 1377233, 16221685, 28076410, 10381005, 9084409, 8756618, 19194657, 10882540, 9032251, 1861162, 21621608, 1570299

(27) EGR1,2,3 bind the NAB2 promoter
Inputs: NAB2 gene + EGR1,2,3
Outputs: NAB2 gene:EGR1,2,3
Takes place in: nucleoplasm
NAB1 and 2 (NGFI-A binding protein) are transcriptional co-repressors that interact with EGR1, 2 and 3 and repress transcription of EGR target genes (Swirnoff et al, 1998; Svaren et al, 1996; Russo et al, 1995; Sevetson et al, 2000; Abdulkadir et al, 2001). NAB proteins may contribute to transcriptional repression through the recruitment of CHD4 (Srinivasan et al, 2006).
Expression of NAB2 is regulated in part by the binding of EGR proteins to the cognate site in the NAB2 promoter (Kumbrink et al, 2005; Kumbrink et al, 2010).
Where:
  EGR1,2,3 = any of EGR1, EGR2, EGR3
  NAB2 gene:EGR1,2,3 = complex of NAB2 gene, EGR1,2,3
PMID: 7624335, 10734128, 11567222, 16260776, 9774344, 20506119, 9418898, 8668170
Next: step 28

(28) EGR-dependent NAB2 gene expression
Inputs: NAB2 gene
Outputs: NAB2
Takes place in: nucleoplasm
Activated by: NAB2 gene:EGR1,2,3 (active unit: EGR1)
NAB1 and 2 (NGFI-A binding protein) are transcriptional co-factors that interact with EGR1, 2 and 3 and repress or activate transcription of EGR target genes in a context dependent fashion (Swirnoff et al, 1998; Svaren et al, 1996; Svaren et al, 1998; Russo et al, 1995; Sevetson et al, 2000; Abdulkadir et al, 2001; Le et al, 2005). NAB proteins may contribute to transcriptional repression through the recruitment of CHD4 (Srinivasan et al, 2006).
NAB2 is a delayed immediate early gene that is expressed in response to many of the same stimuli as EGR (Qu et al, 1998). Expression of NAB2 is regulated in part by the binding of EGR proteins to the cognate site in the NAB2 promoter (Kumbrink et al, 2005; Kumbrink et al, 2010). NAB2 expression is in frequently lost in prostate carcinomas and EGR1 is frequently overexpressed (Abdulkadir et al, 2001; Eid et al, 1998; Thigpen et al, 1996).
PMID: 7624335, 9722618, 11567222, 16574654, 16260776, 20506119, 9774344, 9418898, 9622090, 8583621, 8668170, 16136673

(29) EGR2:NAB2 and CHD4 bind the ID2 and ID4 promoter regions
Inputs: EGR2 + ID2, ID4 gene + CHD4 + NAB2
Outputs: ID2,ID4 gene:EGR2:NAB2:CHD4
Takes place in: nucleoplasm
EGR2 is required for peripheral nerve cell myelination in Schwann cells where it activates some target genes and represses others (Topilko et al, 1999; Zorick et al, 1996; Le et al, 2005; Le Blanc et al, 2005). ID2 and ID4 were identified as targets of EGR2-mediated repression during peripheral nerve myelination (Mager et al, 2008). EGR2 represses ID2 and ID4 gene expression by recruiting NAB2 and the NURD chromatin remodelling complex (Mager et al, 2008, Srinivasan et al, 2006).
Where:
  ID2, ID4 gene = any of ID2 Gene, ID4 Gene
  ID2,ID4 gene:EGR2:NAB2:CHD4 = complex of EGR2, ID2, ID4 gene, CHD4, NAB2
PMID: 18456662, 15836632, 8918830, 16574654, 10656257, 16136673
Next: step 30

(30) Expression of ID2 and ID4 is repressed by EGR2:NAB
Inputs: ID2, ID4 gene
Outputs: ID2, ID4
Takes place in: nucleoplasm
Inhibited by: ID2,ID4 gene:EGR2:NAB2:CHD4 (active unit: EGR2, NAB2)
ID1-4 (Inhibitor of DNA-binding) are members of the helix-loop-helix family of proteins that lack the basic amino acids responsible for DNA binding in basic HLH proteins. HLH domain-mediated heterodimerization of an ID protein with a basic HLH protein therefore acts as a natural dominant negative inhibitor of bHLH function by preventing DNA binding (Massari and Murre, 2000). ID proteins primarily interact with members of the E family of proteins, including E12, E47, HEB and E2-2, but also interact with other bHLH proteins. ID proteins promote cell cycle progression and cell migration, and restrict cellular senescence and the differentiation of a number of progenitor cell types, including oligodendrocytes (reviewed in Perk et al, 2005; Ling et al, 2014).
Expression of ID2 and ID4 is negatively regulated by an EGR2:NAB2 complex that is recruited to the EGR binding sites in the promoter. Repression of ID2 and ID4 during development is associated with increased promoter occupancy of the EGR2:NAB2 complex and may be effected through the recruitment of the NURD chromatin remodelling complex and histone deacetylases. NAB2 has been shown to interact with the CHD4 and CHD3 subunits of the NURD complex through its conserved CHD4-interacting domain (CID) (Mager et al, 2008; Srinivasan et al, 2006; Hung et al, 2012).
Where:
  ID2, ID4 = any of ID2, ID4
PMID: 18456662, 16034366, 25248477, 22302795, 16574654, 10611221

(31) AP-1 binds ARC gene
Inputs: ARC gene + AP-1 dimers
Outputs: AP-1 dimers:ARC gene
Takes place in: nucleoplasm
Based on studies done in rat PC12 cells, AP-1 binding sites were identified upstream of the ARC gene. Recruitment of AP-1 family members FOS, FOSB, FRA1, JUNb and JUND to the ARC gene was stimulated after treatment of cells with NGF as assessed by ChIP (Adams et al, 2011; Mullenbrock et al, 2017).
Where:
  AP-1 dimers = complex of JUNB, JUND, FOS, FOSB, FOSL1, JUNB, JUND
  JUNB, JUND = any of JUNB, JUND
  FOS, FOSB, FOSL1, JUNB, JUND = any of JUNB, JUND, FOS, FOSB, FOSL1
  AP-1 dimers:ARC gene = complex of ARC gene, AP-1 dimers
PMID: 28076410, 22065583
Next: step 33

(32) EGR binds ARC gene
Inputs: ARC gene + EGR1,2,3
Outputs: EGR1,EGR2,EGR3:ARC gene
Takes place in: nucleoplasm
EGR1, 2 and 3 have been shown to bind to cognate response elements in the ARC promoter and upregulate gene expression (Li et al, 2005; Mullenbrock et al, 2011, Adams et al, 2017). EGR1 and 2 protein and transcript levels are upregulated in response to sustained NGF signaling, while EGR3 transcript but not protein levels increase with NGF treatment (Adams et al, 2017). EGR3-dependent ARC expression may contribute to the delayed, protein-synthesis dependent increase in ARC protein levels (Li et al, 2005).
Where:
  EGR1,EGR2,EGR3:ARC gene = complex of ARC gene, EGR1,2,3
PMID: 28076410, 16287845, 22065583
Next: step 33

(33) ARC gene expression
Inputs: ARC gene [nucleoplasm]
Outputs: ARC [cytosol]
Activated by: p-S133-CREB1:MEF2D:SRF:ARC gene [nucleoplasm] (active unit: CREB1, MEF2D, SRF) | EGR1,EGR2,EGR3:ARC gene [nucleoplasm] (active unit: EGR1, EGR2, EGR3) | AP-1 dimers:ARC gene [nucleoplasm] (active unit: FOS, FOSB, JUNB, JUND)
The neuronal activity regulated cytoskeletal gene (ARC) is an immediate early gene that has roles in memory consolidation and synaptic plasticity, including long-term potentiation and depression (Plath et al, 2006; Mesaoudi et al, 2007; reviewed in Epstein and Finkbeiner, 2018). ARC was identified as a gene induced by seizures in the hippocampus, and is activated downstream of signaling pathways such as muscarinic acetylcholine receptors (mAChR), NTRK and NMDA receptors in response to synaptic activity (Link et al, 1995; Lyford et al, 1995; Steward et al, 2001; Teber et al, 2004; Pintchovski et al, 2009). These receptors initiate signaling through intracellular calcium, cAMP, PKA and MAPK signaling pathways and converge on transcription factors such as CREB, SRF and MEF2, among others, to activate ARC gene expression (reviewed in Epstein and Finkbeiner, 2018).
During synaptic activity, ARC mRNA is rapidly transported to active synapses after transcription and is locally translated (Steward et al, 1998; Giorgi et al, 2007). ARC contributes to synaptic strength by promoting AMPA receptor internalization (Chowdhury et al, 2006).
PMID: 17088210, 17088211, 9808461, 17632064, 17898216, 7777577, 14969744, 19193899, 11343657, 29559111, 7857651
Next: step 34

(34) ARC binds DNM2 and SH3GL3
Inputs: 3 ARC + DNM2 + SH3GL3
Outputs: ARC:DNM2:SH3GL3
Takes place in: cytosol
ARC mRNA is rapidly transported to active synapses during synaptic activity where it is locally translated (Steward et al, 1998). At the synapse, ARC protein oligomerizes into virion-like capsids and interacts directly with dynamin2 (DYN2) and endophilin (SH3GL3) to promote the internalization of AMPA receptors (Myrum et al, 2015; Chowdhury et al, 2006; Rial Verde et al, 2006). Because AMPA receptors are also known to transcriptionally inhibit ARC gene expression through a Gi-specific G protein mechanism, this establishes a negative feedback loop between ARC gene expression and cell surface localization of AMPA receptors. The details of this relationship remain to be elucidated (Rao et al, 2006; Mokin et al, 2003; reviewed in Epstein and Finkbeiner, 2018).
Where:
  ARC:DNM2:SH3GL3 = complex of 3 ARC, DNM2, SH3GL3
PMID: 16339507, 17088212, 17088211, 9808461, 25748042, 16732277, 29559111

(35) p-4S, T366 ELK1:SRF bind EGR1 and EGR2 gene promoters
Inputs: p-4S,T336-ELK1 + EGR1, EGR2, EGR4 genes + SRF
Outputs: p-4S, T336 ELK1:SRF:EGR1,EGR2 genes
Takes place in: nucleoplasm
Expression of Early Growth Response (EGR) genes is dependent in part on the presence of upstream serum response elements (SREs) that bind SRF (serum response factor) and its co-activator ELK1 in response to mutiptle stimuli (Quereshi et al, 1991; Alexandre et al, 1991; de Franco et al, 1993; McMahon and Monroe, 1995;Chen et al, 2004; Vickers et al, 2004; Adams et al, 2017; Esnault et al, 2017; reviewed in O'Donovan et al, 1999; Pérez-Cadahía et al, 2011; Pagel and Deindl, 2011).
Where:
  p-4S,T336-ELK1: with O-phospho-L-serine at 324, O-phospho-L-serine at 383, O-phospho-L-serine at 389, O-phospho-L-serine at 422, O-phospho-L-threonine at 336
  EGR1, EGR2, EGR4 genes = any of EGR1 gene, EGR2 gene, EGR4 gene
  p-4S, T336 ELK1:SRF:EGR1,EGR2 genes = complex of EGR1, EGR2, EGR4 genes, p-4S, T336 ELK1:SRF
  p-4S, T336 ELK1:SRF = complex of p-4S,T336-ELK1, SRF
PMID: 28076410, 8483478, 7823924, 10203854, 22053691, 2040600, 15542842, 28286024, 21326363, 1833716, 15449318

(36) NGF- and MAPK-dependent EGR1, EGR2 and EGR4 expression
Inputs: EGR1, EGR2, EGR4 genes
Outputs: EGR1, EGR2,EGR4
Takes place in: nucleoplasm
Activated by: p-4S, T336 ELK1:SRF:EGR1,EGR2 genes (active unit: p-4S, T336 ELK1:SRF)
The Early Growth Response (EGR) gene family includes EGR1-4 and WT1. These Cys2-His2 zinc finger transcription factors are immediate early genes (IEG) that are rapidly turned on downstream of a number of stimuli and regulate expression of genes involved in stress response and differentiation (reviewed in Pagel and Deindl, 2001; Bahrami and Drabløs, 2016). Roles for EGR proteins are well established in the nervous system, with EGR target genes contributing to synaptic plasticity, long-term potentiation, peripheral nerve myelination and NGF-induced neurite outgrowth (reviewed in Perez-Cadahia et al, 2011; Herdegen and Leah, 1998; O'Donovan et al, 1999).
Expression of EGR genes depends on binding of phosphorylated ternary complex factor (TCF) protein ELK1 and its transcriptional coactivator SRF (serum response factor) to their cognate DNA binding sequences in the promoters (Hooker et al, 2017; De Franco et al, 1993; Harada et al, 2001; reviewed in Herdegen and Leah, 1998). NGF-stimulated expression of EGR1 and 2 occurs downstream of sustained MAPK signaling (Millbrandt et al, 1987; Sukhatme et al, 1988; de Franco et al, 1998; Mullenbrock et al, 2011; Crosby et al, 1991; Lönn et al, 2005). In addition to SRF and TCF binding sites, the EGR1 promoter also contain consensus binding sequences for AP-1 and CREB, as well as binding sites for EGR1 protein itself (Schwachtgen et al, 2000; Thiel et al, 2000; Svaren et al, 1996; reviewed in Page; and Deindl, 2001). Expression of EGR1 is limited by a negative feedback loop mediated by the binding of a complex of EGR1 with a repressor protein of the NAB family (NGF1A binding protein) to the EGR1 binding site (Cao et al, 1990; Thiel et al, 2000; Svaren et al, 1996).
Where:
  EGR1, EGR2,EGR4 = any of EGR1, EGR2, EGR4
PMID: 11331872, 9858769, 28275114, 8483478, 10203854, 22053691, 22065583, 11018254, 16187211, 21326363, 2072895, 3127059, 7624335, 10826704, 2109185, 3672127, 27220739

(37) REST binds the VGF promoter
Inputs: VGF gene + REST
Outputs: VGF gene:REST
Takes place in: nucleoplasm
RE1-silencing transcription factor (REST, also known as Neuron-restrictive silencer factor or NRSF) is a transcriptional repressor that binds to neuron-restrictive silencer elements (NRSEs) to inhibit transcription in non-neuronal cells and to temporally regulate expression in neuronal cells. REST interacts with 2 corepressor complexes, mSIN3 and CoREST, which recruit histone deacetylases to promoter regions (Schoenherr et al, 1995; Lunyak et al, 2002; Mulligan et al, 2008).
Promoter analysis of the VGF gene identified a functional NRSE element spanning the transcriptional start site, and this element is bound by NRSF as assessed by ChIP. Mutations in the NRSE relieve transcriptional repression and overexpression of NRSF in rat PC12 cells suppresses VGF transcription (Moon et al, 2015).
PMID: 19061646, 7871435, 12399542, 25569790

Genes (39): ARC, ASCL1, ATF1, ATF2, CDK5, CDK5R1, CDK5R2, CHD4, CREB1, DNM2, EGR1, EGR2, EGR3, EGR4, ELK1, EP300, F3, FOS, FOSB, FOSL1, ID1, ID2, ID3, ID4, JUNB, JUND, LYL1, MEF2D, NAB1, NAB2, REST, RRAD, SGK1, SH3GL3, SRF, TCF12, TPH1, TRIB1, VGF